Organism: Homo sapiens

Receptors in cell-cell communication lists:
ATP1A1 (Sodium/potassium-transporting ATPase subunit alpha-1): listed by MetaLinksDB; metabolite inhibition; score 800
CHRNA10 (Neuronal acetylcholine receptor subunit alpha-10): listed by MetaLinksDB; metabolite inhibition; score 800
GRIN3A (Glutamate receptor ionotropic, NMDA 3A): listed by MetaLinksDB; metabolite inhibition; score 800
HTR3A (5-hydroxytryptamine receptor 3A): listed by MetaLinksDB; metabolite inhibition; score 800
SCN10A (Sodium channel protein type 10 subunit alpha): listed by MetaLinksDB; metabolite inhibition; score 800
SLC6A3 (Sodium-dependent dopamine transporter): listed by MetaLinksDB; metabolite inhibition; score 820

Ligand: Chloroprocaine